Double J-domain piloting of an Hsp70 substrate
Double J-domain piloting of an Hsp70 substrate. Júlia Aragonès Pedrola, et al. J Biol Chem. 2021 Jan-Jun;296:100717. PMC8164044, F1

Double JDP targeting of TA proteins into the GET pathway. Hsp70 and a first JDP capture the TA substrate to start the voyage, and the fate of the TA cargo is decided at the river junction. A JDP-triggered second Hsp70 ATPase cycle, possibly including a second Hsp70 molecule, initiates entering the GET stream via small glutamine-rich tetratricopeptide repeat-containing protein 2. GET, guided-entry-of-tail-anchored protein; JDP, J-domain protein; TA, tail-anchored protein.

Candidate Homo sapiens genes, from OCR of the figure and alias matching: HSP90B2P, HSPA1A, HSPA4, HSP90AA1, HSP90B1, TRAP1, HSP90AB1, RESF1
